Relations of Homo sapiens THRA in Comparative Toxicogenomics Database, through Pathway Commons
Pathway Commons computed the links between genes from records about chemicals. Many just mean that two genes share a chemical or a treatment in the cited papers.

THRA changes the state of ANGPTL8 [PMID 24262987]; CASP3 [PMID 32223187]; IL1B [PMID 32223187]; IL6 [PMID 32223187]; PLIN3 [PMID 24262987]; TNF [PMID 32223187].
THRA controls expression of ANGPTL8 [PMID 24262987]; CASP3 [PMID 32223187]; CYCS [PMID 32223187]; IL1B [PMID 32223187]; IL6 [PMID 32223187]; SOD1; SQSTM1 [PMID 24262987]; TNF [PMID 32223187].
THRA has its expression controlled by BRCA1 [PMID 25522274]; INS [PMID 28628672]; NOG [PMID 27188386].
THRA has its state changed by ABCB1 [PMID 15861398, 25752796]; ABCG2 [PMID 19232821, 25752796]; AKR1B1 [PMID 25752796, 37257577]; CD36 [PMID 24819616, 33049310, 35380827]; CYP1A1 [PMID 27137136, 33049310]; CYP1A2 [PMID 12814970, 27137136, 29688519, 33049310]; CYP1B1 [PMID 15479032, 19666078, 27137136, 29688519, 33049310]; CYP2A13 [PMID 27137136, 33049310]; CYP2B6 [PMID 23249762, 23402801]; DIO1 [PMID 7589780, 11806713, 16131326, 16935842, 17105838, 17532181 and 11 more]; DIO2 [PMID 7589780, 11806713, 17532181, 22086976, 23397585, 23402801 and 8 more]; DIO3 [PMID 7589780, 11806713, 17532181, 22086976, 23397585, 23402801 and 7 more]; FLG [PMID 28525834, 33049310]; GH1 [PMID 17311540, 17324600, 23402801, 24375616, 31566444]; SLC22A11 [PMID 20639259, 24819616, 33049310]; SLC22A12 [PMID 20639259, 24819616, 33049310]; SLC22A4 [PMID 25752796, 37453608]; SLC22A5 [PMID 25752796, 37453608]; SLC22A6 [PMID 21244849, 29688519]; SLC22A8 [PMID 21244849, 29688519]; SLC29A4 [PMID 25752796, 37453608]; SLC9A1 [PMID 25752796]; SLCO1B1 [PMID 20176623, 23402801]; SLCO1B3 [PMID 20176623, 23402801]; SLCO2B1 [PMID 11806713, 19285480, 20176623, 23402801].
THRA is affected by (+)-catechin [PMID 24763279]; (S)-colchicine; 1,2,5,6,9,10-hexabromocyclododecane; 1-Hydroxypyrene; 17beta-estradiol [PMID 19027819, 32030086]; 2,2',3,4,4',5',6-Heptabromodiphenyl ether [PMID 31454572]; 2,2',4,4'-Tetrabromodiphenyl ether [PMID 23402801, 31173147, 31454572]; 2,4,5-trichlorophenol; 2,6-dichloro-4-nitroaniline; 3,3',5,5'-tetrabromobisphenol A [PMID 15680168, 19672399, 22086976, 22277881]; 3,3',5,5'-tetraiodothyroacetic acid [PMID 31566444]; 3,3',5-triiodo-L-thyronine [PMID 12109914, 12414890, 15680168, 15708448, 16021636, 16023420 and 16 more]; 3-Methyl-4-(2,6,6-trimethyl-2-cyclohexen-1-yl)-3-buten-2-one; 3-iodoprop-2-yn-1-yl butylcarbamate; 3-isobutyl-1-methyl-7H-xanthine [PMID 28628672]; 4'-epidoxorubicin; 4,4'-sulfonyldiphenol [PMID 28628672, 29146198]; 4-bromophenyl 2,4-dibromophenyl ether [PMID 23402801]; 9-phenanthrol; CGP 52608 [PMID 28238834]; Chlorobenzilate; FR900359 [PMID 37730182]; Flumetralin; Lactic Acid [PMID 30851411]; N(alpha)-methyl-L-tryptophan [PMID 31054353].
THRA is affected by N-benzoyl-L-alanine [PMID 31566444]; PCB138 [PMID 31454572]; Temsirolimus; Tetrachlorobisphenol A [PMID 15680168]; Thiamethoxam; Thyroxine [PMID 16289343, 16764480, 23112079, 31566444]; Triiodothyronine, Reverse [PMID 31566444]; Vincristine; adefovir pivoxil; all-trans-retinoic acid [PMID 23724009, 33167477]; amiodarone; ammonium chloride [PMID 24262987]; amsacrine; apigenin; aprepitant; atrazine [PMID 22378314]; benzo[a]pyrene [PMID 27901495]; bexarotene; bicalutamide; bis(2-ethylhexyl) phthalate [PMID 29753845, 32201330, 32619501, 35354077]; bisphenol A [PMID 12414890, 16902998, 26063408, 28628672, 29146198, 31601247 and 1 more]; bisphenol F [PMID 28628672, 29146198]; bortezomib; butanal [PMID 26079696]; camptothecin.
THRA is affected by chloroquine [PMID 24262987]; chlorpyrifos-methyl; chrysin; clomiphene; clomipramine; copper(II) sulfate [PMID 19549813]; daidzein [PMID 29688519]; dexamethasone [PMID 28628672]; digitoxin; diniconazole; disulfiram; domperidone; dorsomorphin [PMID 27188386]; doxorubicin [PMID 29803840]; dronedarone; emetine; enilconazole; equilin; fenarimol; fenitrothion; fenpyroximate [PMID 20143881]; flame retardant [PMID 31454572]; fludioxonil; flutamide; genistein [PMID 29688519].
THRA is affected by hydroxyflutamide; indometacin [PMID 28628672]; iprodione; lead(0) [PMID 28903495]; linuron; mebendazole; menadione [PMID 20044591]; mifepristone [PMID 17584828]; mycophenolic acid; napropamide; nebivolol; nickel atom [PMID 25583101]; nitrofen; norethisterone; p-tert-Amylphenol; pazopanib; perfluorodecanoic acid; perfluorododecanoic acid; perfluorononanoic acid; perfluorooctane-1-sulfonic acid; perfluorooctanoic acid; perfluoroundecanoic acid; phenobarbital [PMID 19159669]; phenylmercury acetate [PMID 27188386]; phoxim.
THRA is affected by polybromobiphenyl [PMID 19672399]; propanil; propylparaben; pyridaben; rotenone; silicon dioxide [PMID 25895662]; sodium arsenite [PMID 17451858, 22714537]; staurosporine; sunitinib [PMID 31533062]; tamoxifen; tegaserod; telithromycin; teniposide; tiratricol [PMID 31566444]; tributylstannane; triclosan; valinomycin; vinclozolin; vorinostat [PMID 27188386]; wortmannin; zearalenone.
THRA is in a complex with NCOA2; RORA.